Regulator: AGTR2
Type: protein
Organism: Homo sapiens
Identifier: P50052
Protein name: Type-2 angiotensin II receptor

Targets:
AGTR2 up-regulates Apoptosis (phenotype) (indirect). PMID 32201502
AGTR2 down-regulates Angiogenesis (phenotype) (indirect). PMID 17326328
AGTR2 up-regulates GNAQ by binding. PMID 11313903